Thioredoxin reductase 1, cytoplasmic (gene TXNRD1, UniProt O62768, BMDBP00540)

Organism: Bos taurus
Type: enzyme
EC: 1.8.1.9, 1.11.1.2
General function: Energy production and conversion

Associated metabolites:
NADP; NADPH; FAD; Selenium; Selenocysteine